# Phorbol 13-butanoate
KEGG compound C03019

## Properties
Formula: C24H34O7
Exact mass: 434.2305
Mol weight: 434.52

## Reactions
Phorbol 12,13-dibutanoate + H2O <=> Phorbol 13-butanoate + Butanoic acid (R04119, EC 3.1.1.51)

## Classification
Lipids > PR  Prenol lipids > PR01 Isoprenoids > PR0104 C20 isoprenoids (diterpenes) > PR010433 Tigliane and ingenane diterpenoids

## Cross-references
PubChem: 5925
ChEBI: 17727
J-GLOBAL: J366.990D
